CDP-diacylglycerol biosynthesis in Acetobacter fabarum
Subsystem of Ankrah2021 - Genome scale metabolic model of Drosophila gut microbe Acetobacter fabarum (BioModels MODEL2002040002), a genome-scale metabolic model of Acetobacter fabarum. It holds 14 reactions and 4 genes.

1. Glycerol-3-phosphate acyltransferase (C12:0), EC 2.3.1.15
   Dodecanoyl-ACP (n-C12:0ACP) + Glycerol 3-phosphate -> 1-dodecanoyl-sn-glycerol 3-phosphate + acyl carrier protein  (cytoplasm)
   Genes: HK20_10250 and HK20_01365

2. 1-tetradecanoyl-sn-glycerol 3-phosphate O-acyltransferase (n-C12:0), EC 2.3.1.51
   1-dodecanoyl-sn-glycerol 3-phosphate + Dodecanoyl-ACP (n-C12:0ACP) -> acyl carrier protein + 1,2-didodecanoyl-sn-glycerol 3-phosphate  (cytoplasm)
   Genes: HK20_00835 or HK20_05000

3. Glycerol-3-phosphate acyltransferase (C14:0), EC 2.3.1.15
   Glycerol 3-phosphate + Myristoyl-ACP (n-C14:0ACP) -> 1-tetradecanoyl-sn-glycerol 3-phosphate + acyl carrier protein  (cytoplasm)
   Genes: HK20_10250 and HK20_01365

4. 1-tetradecanoyl-sn-glycerol 3-phosphate O-acyltransferase (n-C14:0), EC 2.3.1.51
   1-tetradecanoyl-sn-glycerol 3-phosphate + Myristoyl-ACP (n-C14:0ACP) -> acyl carrier protein + 1,2-ditetradecanoyl-sn-glycerol 3-phosphate  (cytoplasm)
   Genes: HK20_00835 or HK20_05000

5. Glycerol-3-phosphate acyltransferase (C14:1), EC 2.3.1.15
   Glycerol 3-phosphate + cis-tetradec-7-enoyl-[acyl-carrier protein] (n-C14:1) -> 1-tetradec-7-enoyl-sn-glycerol 3-phosphate + acyl carrier protein  (cytoplasm)
   Genes: HK20_10250 and HK20_01365

6. 1-tetradec-7-enoyl-sn-glycerol 3-phosphate O-acyltransferase (n-C14:1), EC 2.3.1.51
   1-tetradec-7-enoyl-sn-glycerol 3-phosphate + cis-tetradec-7-enoyl-[acyl-carrier protein] (n-C14:1) -> acyl carrier protein + 1,2-ditetradec-7-enoyl-sn-glycerol 3-phosphate  (cytoplasm)
   Genes: HK20_05000 or HK20_00835

7. Glycerol-3-phosphate acyltransferase (C16:0), EC 2.3.1.15
   Glycerol 3-phosphate + Palmitoyl-ACP (n-C16:0ACP) -> 1-hexadecanoyl-sn-glycerol 3-phosphate + acyl carrier protein  (cytoplasm)
   Genes: HK20_10250 and HK20_01365

8. 1-hexadecanoyl-sn-glycerol 3-phosphate O-acyltransferase (n-C16:0), EC 2.3.1.51
   1-hexadecanoyl-sn-glycerol 3-phosphate + Palmitoyl-ACP (n-C16:0ACP) -> acyl carrier protein + 1,2-dihexadecanoyl-sn-glycerol 3-phosphate  (cytoplasm)
   Genes: HK20_00835 or HK20_05000

9. Glycerol-3-phosphate acyltransferase (C16:1), EC 2.3.1.15
   Glycerol 3-phosphate + cis-hexadec-9-enoyl-[acyl-carrier protein] (n-C16:1) -> 1-hexadec-9-enoyl-sn-glycerol 3-phosphate + acyl carrier protein  (cytoplasm)
   Genes: HK20_10250 and HK20_01365

10. 1-hexadec-7-enoyl-sn-glycerol 3-phosphate O-acyltransferase (n-C16:1), EC 2.3.1.51
   1-hexadec-9-enoyl-sn-glycerol 3-phosphate + cis-hexadec-9-enoyl-[acyl-carrier protein] (n-C16:1) -> acyl carrier protein + 1,2-dihexadec-9-enoyl-sn-glycerol 3-phosphate  (cytoplasm)
   Genes: HK20_00835 or HK20_05000

11. Glycerol-3-phosphate acyltransferase (C18:0), EC 2.3.1.15
   Glycerol 3-phosphate + Octadecanoyl-ACP (n-C18:0ACP) -> 1-octadecanoyl-sn-glycerol 3-phosphate + acyl carrier protein  (cytoplasm)
   Genes: HK20_10250 and HK20_01365

12. 1-octadecanoyl-sn-glycerol 3-phosphate O-acyltransferase (n-C18:0), EC 2.3.1.51
   1-octadecanoyl-sn-glycerol 3-phosphate + Octadecanoyl-ACP (n-C18:0ACP) -> acyl carrier protein + 1,2-dioctadecanoyl-sn-glycerol 3-phosphate  (cytoplasm)
   Genes: HK20_00835 or HK20_05000

13. Glycerol-3-phosphate acyltransferase (C18:1), EC 2.3.1.15
   Glycerol 3-phosphate + cis-octadec-11-enoyl-[acyl-carrier protein] (n-C18:1) -> 1-octadec-11-enoyl-sn-glycerol 3-phosphate + acyl carrier protein  (cytoplasm)
   Genes: HK20_10250 and HK20_01365

14. 1-octadec-7-enoyl-sn-glycerol 3-phosphate O-acyltransferase (n-C18:1), EC 2.3.1.51
   1-octadec-11-enoyl-sn-glycerol 3-phosphate + cis-octadec-11-enoyl-[acyl-carrier protein] (n-C18:1) -> acyl carrier protein + 1,2-dioctadec-11-enoyl-sn-glycerol 3-phosphate  (cytoplasm)
   Genes: HK20_05000 or HK20_00835